Pathway: pyridoxal 5'-phosphate biosynthesis
Organism: Picrophilus torridus (strain ATCC 700027 / DSM 9790 / JCM 10055 / NBRC 100828 / KAW 2/3)

Class: Cofactor biosynthesis

Member: Pyridoxal 5'-phosphate synthase subunit PdxS, gene pdxS (PTO0279), UniProt Q6L2D8, EC 4.3.3.6
  aldehydo-D-ribose 5-phosphate + D-glyceraldehyde 3-phosphate + L-glutamine = pyridoxal 5'-phosphate + L-glutamate + phosphate + 3 H2O + H(+) [RHEA:31507]
  Function: Catalyzes the formation of pyridoxal 5'-phosphate from ribose 5-phosphate (RBP), glyceraldehyde 3-phosphate (G3P) and ammonia. The ammonia is provided by the PdxT subunit. Can also use ribulose 5-phosphate and dihydroxyacetone phosphate as substrates, resulting from enzyme-catalyzed isomerization of RBP and G3P, respectively.
  Evidence for the pathway: by sequence model
Member: Pyridoxal 5'-phosphate synthase subunit PdxT, gene pdxT (PTO0504), UniProt Q6L1R3, EC 4.3.3.6, 3.5.1.2
  aldehydo-D-ribose 5-phosphate + D-glyceraldehyde 3-phosphate + L-glutamine = pyridoxal 5'-phosphate + L-glutamate + phosphate + 3 H2O + H(+) [RHEA:31507]
  L-glutamine + H2O = L-glutamate + NH4(+) [RHEA:15889]
  Function: Catalyzes the hydrolysis of glutamine to glutamate and ammonia as part of the biosynthesis of pyridoxal 5'-phosphate. The resulting ammonia molecule is channeled to the active site of PdxS.
  Evidence for the pathway: by sequence model
